RHEA:12893: prostaglandin-E synthase

Enzyme classification: EC 5.3.99.3, prostaglandin-E synthase
Equation: prostaglandin H2 = prostaglandin E2
Left side:
- prostaglandin H2 [prostaglandin H2(1−)]: CHEBI:57405; formula C20H31O5, charge -1; SMILES CCCCC[C@H](O)/C=C/[C@@H]1[C@@H](C/C=C\CCCC(=O)[O-])[C@@H]2C[C@H]1OO2
Right side:
- prostaglandin E2 [prostaglandin E2(1−)]: CHEBI:606564; formula C20H31O5, charge -1; SMILES CCCCC[C@H](O)/C=C/[C@H]1[C@H](O)CC(=O)[C@@H]1C/C=C\CCCC(=O)[O-]
Reaction SMILES (left to right): CCCCC[C@H](O)/C=C/[C@@H]1[C@@H](C/C=C\CCCC(=O)[O-])[C@@H]2C[C@H]1OO2>>CCCCC[C@H](O)/C=C/[C@H]1[C@H](O)CC(=O)[C@@H]1C/C=C\CCCC(=O)[O-]
Status: approved, chemically balanced.
Gene Ontology function: GO:0050220 prostaglandin-E synthase activity
Cross-references: M-CSA M0192; MetaCyc PROSTAGLANDIN-E-SYNTHASE-RXN; Reactome R-HSA-2161660.5; Reactome R-HSA-265295.4; KEGG R02265

Enzymes curated in Swiss-Prot (21 proteins, 12 organisms):
- Bos taurus (Bovine): PTGES3, Prostaglandin E synthase 3 (Q3ZBF7; by similarity); PTGES2, Prostaglandin E synthase 2 (Q66LN0; physiological direction left-to-right; experimental; PMID:10446427, PMID:11866447, PMID:19393038); PTGES, Prostaglandin E synthase (Q95L14; physiological direction left-to-right; by similarity)
- Homo sapiens (Human): PTGES, Prostaglandin E synthase (O14684; physiological direction left-to-right; experimental; PMID:10377395, PMID:10869354, PMID:12244105, PMID:12460774, PMID:12672824, PMID:16439136, PMID:18682561, PMID:26755582, PMID:27684486); PTGES3, Prostaglandin E synthase 3 (Q15185; experimental; PMID:10922363); PTGES2, Prostaglandin E synthase 2 (Q9H7Z7; physiological direction left-to-right; experimental; PMID:12804604, PMID:17585783, PMID:18198127)
- Macaca fascicularis (Crab-eating macaque) (Cynomolgus monkey): PTGES3, Prostaglandin E synthase 3 (Q6PWL5; by similarity); PTGES, Prostaglandin E synthase (Q6PWL6; physiological direction left-to-right; by similarity); PTGES2, Prostaglandin E synthase 2 (Q9N0A4; physiological direction left-to-right; experimental; PMID:11866447, PMID:23426368)
- Mus musculus (Mouse): Ptges2, Prostaglandin E synthase 2 (Q8BWM0; physiological direction left-to-right; by similarity); Ptges, Prostaglandin E synthase (Q9JM51; physiological direction left-to-right; experimental; PMID:10869354, PMID:11795891); Ptges3, Prostaglandin E synthase 3 (Q9R0Q7; by similarity)
- Rattus norvegicus (Rat): Ptges3, Prostaglandin E synthase 3 (P83868; experimental; PMID:10922363); Ptges, Prostaglandin E synthase (Q9JHF3; physiological direction left-to-right; experimental; PMID:10869354, PMID:11067848)
- Canis lupus familiaris (Dog) (Canis familiaris): PTGES, Prostaglandin E synthase (A0SYQ0; physiological direction left-to-right; by similarity)
- Danio rerio (Zebrafish) (Brachydanio rerio): ptges2, Prostaglandin E synthase 2 (Q7ZUC7; physiological direction left-to-right; by similarity)
- Drosophila melanogaster (Fruit fly): cPges, Cytosolic Prostaglandin E synthase (Q9VH95; by similarity)
- Equus caballus (Horse): PTGES, Prostaglandin E synthase (Q8HZJ2; physiological direction left-to-right; by similarity)
- Gallus gallus (Chicken): PTGES3, Prostaglandin E synthase 3 (Q90955)
- Oryctolagus cuniculus (Rabbit): PTGES3, Prostaglandin E synthase 3 (G1TGF1; by similarity)
- Pongo abelii (Sumatran orangutan) (Pongo pygmaeus abelii): PTGES3, Prostaglandin E synthase 3 (Q5NVM4; by similarity)

Literature: PMID:16439136, PMID:12804604, PMID:11866447, PMID:10446427, PMID:10377395, PMID:10922363, PMID:12460774, PMID:18198127, PMID:12244105, PMID:12672824
